Equation: cephaeline + S-adenosyl-L-methionine = emetine + S-adenosyl-L-homocysteine + H(+)
Left side:
- cephaeline [cephaeline(2+)]: CHEBI:231587; formula C28H40N2O4, charge 2; SMILES CC[C@H]1C[NH+]2CCc3cc(OC)c(OC)cc3[C@@H]2C[C@@H]1C[C@H]1[NH2+]CCc2cc(O)c(OC)cc21
- S-adenosyl-L-methionine [S-adenosyl-L-methionine zwitterion]: CHEBI:59789; formula C15H23N6O5S, charge 1; SMILES C[S+](CC[C@H]([NH3+])C(=O)[O-])C[C@H]1O[C@@H](n2cnc3c(N)ncnc32)[C@H](O)[C@@H]1O
Right side:
- emetine [emetine(2+)]: CHEBI:149548; formula C29H42N2O4, charge 2; SMILES CC[C@H]1C[NH+]2CCc3cc(OC)c(OC)cc3[C@@H]2C[C@@H]1C[C@H]1[NH2+]CCc2cc(OC)c(OC)cc21
- S-adenosyl-L-homocysteine [S-adenosyl-L-homocysteine zwitterion]: CHEBI:57856; formula C14H20N6O5S, charge 0; SMILES Nc1ncnc2c1ncn2[C@@H]1O[C@H](CSCC[C@H]([NH3+])C(=O)[O-])[C@@H](O)[C@H]1O
- H(+) [hydron]: CHEBI:15378; formula H, charge 1; SMILES [H+]
Reaction SMILES (left to right): [H][C@]1(C[C@@]2([H])[NH2+]CCC3=CC(O)=C(OC)C=C32)C[C@@]2([H])C3=CC(OC)=C(OC)C=C3CC[NH+]2C[C@@H]1CC.C[S+](CC[C@H]([NH3+])C(=O)[O-])C[C@H]1O[C@@H](N2C=NC3=C2N=CN=C3N)[C@H](O)[C@@H]1O>>[H][C@]1(C[C@@]2([H])[NH2+]CCC3=CC(OC)=C(OC)C=C32)C[C@@]2([H])C3=CC(OC)=C(OC)C=C3CC[NH+]2C[C@@H]1CC.NC1=NC=NC2=C1N=CN2[C@@H]1O[C@H](CSCC[C@H]([NH3+])C(=O)[O-])[C@@H](O)[C@H]1O.[H+]
Status: approved, chemically balanced.

Enzymes curated in Swiss-Prot (2 proteins, 1 organisms):
- Carapichea ipecacuanha (Ipecac) (Callicocca ipecacuanha): OMT1 (D3KY98; physiological direction left-to-right; experimental; PMID:20061395); OMT (E7FL15; physiological direction left-to-right; experimental; PMID:21228475)

Literature: PMID:21228475, PMID:20061395

Enzyme classification: EC 2.1.1.396, cephaeline 6'-O-methyltransferase
Cross-references: MetaCyc RXN-13796; KEGG R11686
Rhea entry RHEA:80659.
